benzoyl-CoA reductase subunit BamB
KEGG ortholog K19515
Symbol: bamB
EC: 1.3.-.-

Reactions catalysed:
Benzoyl-CoA + Reduced acceptor <=> Cyclohexa-1,5-diene-1-carbonyl-CoA + Acceptor (R10961)

Pathways:
Benzoate degradation (map00362)
Metabolic pathways (map01100)
Microbial metabolism in diverse environments (map01120)
Degradation of aromatic compounds (map01220)

Modules:
Benzoyl-CoA degradation, benzoyl-CoA => 3-hydroxypimeloyl-CoA (M00541)

Cross-references:
COG: COG2414

References:
Kung JW et al. Identification and characterization of the tungsten-containing class of benzoyl-coenzyme A reductases. Proc Natl Acad Sci U S A 106:17687-92 (2009) PMID:19815533
